MNXR182075: quinone reductase

Reaction: 2-methoxy-6-(all-trans-octaprenyl)benzene-1,4-diol (MNXM1372539) + NADP(+) (MNXM5) = chlorobiumquinone (MNXM46418) + NADPH (MNXM738702)
Not balanced or not checked.
EC numbers: 1.6.5.2 (NAD(P)H dehydrogenase (quinone))

The same reaction in each source database:
- ModelSEED rxn36836 (quinone reductase; DT-diaphorase; NAD(P)H dehydrogenase; NAD(P)H dehydrogenase (quinone); NAD(P)H menadione reductase; NAD(P)H-quinone dehydrogenase; NAD(P)H-quinone oxidoreductase; NAD(P)H2 dehydrogenase (quinone); NAD(P)H: (quinone-acceptor)oxidoreductase; NAD(P)H: menadione oxidoreductase; NAD(P)H:(quinone-acceptor) oxidoreductase; NAD(P)H:quinone oxidoreductase; NADH-menadione reductase; NQO1; NQOR-RXN.c.metaexp.CPD-9611_NADP_NADPH_OCTAPRENYL-METHOXY-BENZOQUINONE; QR1; dehydrogenase, reduced nicotinamide adenine dinucleotide (phosphate, quinone); diaphorase; flavoprotein NAD(P)H-quinone reductase; menadione oxidoreductase; menadione reductase; naphthoquinone reductase; p-benzoquinone reductase; phylloquinone reductase; reduced NAD(P)H dehydrogenase; reduced nicotinamide-adenine dinucleotide (phosphate) dehydrogenase; viologen accepting pyridine nucleotide oxidoreductase; vitamin K reductase; vitamin-K reductase): NADPH + 7 H+ + chlorobiumquinone = NADP + 2-Octaprenyl-6-methoxy-1,4-benzoquinol
- ModelSEED rxn36914 (quinone reductase; DT-diaphorase; NAD(P)H dehydrogenase; NAD(P)H dehydrogenase (quinone); NAD(P)H menadione reductase; NAD(P)H-quinone dehydrogenase; NAD(P)H-quinone oxidoreductase; NAD(P)H2 dehydrogenase (quinone); NAD(P)H: (quinone-acceptor)oxidoreductase; NAD(P)H: menadione oxidoreductase; NAD(P)H:(quinone-acceptor) oxidoreductase; NAD(P)H:quinone oxidoreductase; NADH-menadione reductase; NQO1; NQOR-RXN.d.metaexp.CPD-9611_NADP_NADPH_OCTAPRENYL-METHOXY-BENZOQUINONE; QR1; dehydrogenase, reduced nicotinamide adenine dinucleotide (phosphate, quinone); diaphorase; flavoprotein NAD(P)H-quinone reductase; menadione oxidoreductase; menadione reductase; naphthoquinone reductase; p-benzoquinone reductase; phylloquinone reductase; reduced NAD(P)H dehydrogenase; reduced nicotinamide-adenine dinucleotide (phosphate) dehydrogenase; viologen accepting pyridine nucleotide oxidoreductase; vitamin K reductase; vitamin-K reductase): NADPH + 7 H+ + chlorobiumquinone = NADP + 2-Octaprenyl-6-methoxy-1,4-benzoquinol
